Enzyme: PTK2B (protein tyrosine kinase 2 beta)
Species: Homo sapiens
Database: iPTMnet

Substrates (phosphorylation sites) (8):
- NOS3 (nitric oxide synthase 3): Y657 (SIGNOR); PMID 18483407, 19934023
- PYCARD (PYD and CARD domain containing): Y146 (RLIMS-P); PMID 27796369
- DKFZp666O0110: Y429 (HPRD); PMID 16760434
- PTK2 (protein tyrosine kinase 2): Y407 (HPRD); Y407 (SIGNOR); PMID 16760434
- PTK2B (protein tyrosine kinase 2 beta): S375 (HPRD); S778 (HPRD); Y402 (HPRD); Y579 (HPRD); Y580 (HPRD); Y881 (HPRD); Y839 (HPRD); Y402 (neXtProt); Y402 (SIGNOR); Y402 (UniProt); PMID 17192257, 18088087, 18691976, 19651622, 20058876, 17684059, 9560226, 17205062, 11337490, 17016520, 17389395, 12514172 and 3 more
- ASAP1 (ArfGAP with SH3 domain, ankyrin repeat and PH domain 1): Y767 (neXtProt); Y323 (SIGNOR); Y767 (SIGNOR); PMID 12771146
- NPHP1 (nephrocystin 1): Y349 (neXtProt); Y46 (neXtProt); Y721 (neXtProt); PMID 21357692
- SNCA (synuclein alpha): Y125 (HPRD); PMID 11162638, 11744621, 12096713
